Curated chemical-gene interactions, Comparative Toxicogenomics Database
Organism: Xenopus laevis

Interactions in context:
- the compound binds to and results in increased activity of THRA.L protein (PMID 33049310)

Compound: 3,3',5-triiodothyroacetic acid (MeSH C010642)
